# Ganciclovir (JAN/USP/INN)
KEGG drug D00333
Also called: Cytovene (TN); Vitrasert (TN); Zirgan (TN)

Properties:
  Formula: C9H13N5O4
  Exact mass: 255.0968
  Mol weight: 255.23

Efficacy:
  Antiviral, DNA polymerase inhibitor

Diseases:
  CMV retinitis, Prevention of CMV disease
  Acute herpetic keratitis

Targets:
  HCMV DNA polymerase
  Herpesvirus DNA polymerase

Pathways of the targets:
  Viral replication (ko03240)

Class:
  Antiviral
  DG02840  Anti-herpesvirus agent
  DG01937  Anti-cytomegalovirus agent

Classification:
  Anatomical Therapeutic Chemical (ATC) classification > J ANTIINFECTIVES FOR SYSTEMIC USE > J05 ANTIVIRALS FOR SYSTEMIC USE > J05A DIRECT ACTING ANTIVIRALS > J05AB Nucleosides and nucleotides excl. reverse transcriptase inhibitors > J05AB06 Ganciclovir
  Anatomical Therapeutic Chemical (ATC) classification > S SENSORY ORGANS > S01 OPHTHALMOLOGICALS > S01A ANTIINFECTIVES > S01AD Antivirals > S01AD09 Ganciclovir
  USP drug classification > Antivirals > Anti-cytomegalovirus (CMV) Agents > Ganciclovir
  USP drug classification > Ophthalmic Agents > Ophthalmic Anti-Infectives > Antiviral, Ophthalmic > Ganciclovir
  Therapeutic category of drugs in Japan > 6  Agents against pathologic organisms and parasites > 62  Chemotherapeutics > 625  Antivirals > 6250  Antivirals
  Drug groups > Antiviral > DG02840  Anti-herpesvirus agent > DG00646  Ganciclovir
  Drug groups > Antiviral > DG01937  Anti-cytomegalovirus agent > DG00646  Ganciclovir
  Drug classes > Antiviral > DG02840  Anti-herpesvirus agent
  Drug classes > Antiviral > DG01937  Anti-cytomegalovirus agent
  Antimicrobials > Antivirals > Genome replication inhibitor > Herpesvirus DNA polymerase inhibitor
  Prodrugs [br08324.html]

Comment:
  Same as: C07019
  Therapeutic category: 6250
  ATC code: J05AB06 S01AD09
  Chemical structure group: DG00646
  Product (DG00646): D00333<JP/US> D04301<US>

Cross-references:
  CAS: 82410-32-0
  PubChem: 7847399
  ChEBI: 465284
  PDB-CCD: GA2[PDBj]
  LigandBox: D00333
  NIKKAJI: J22.096E
